Organism: Mycobacteroides abscessus (strain ATCC 19977 / DSM 44196 / CCUG 20993 / CIP 104536 / JCM 13569 / NCTC 13031 / TMC 1543 / L948) (Mycobacterium abscessus)

Sub-pathway: sn-glycerol 3-phosphate from glycerol
Step 1 of 1: Glycerol kinase, gene glpK (MAB_0382), UniProt B1MFT1, EC 2.7.1.30
  glycerol + ATP = sn-glycerol 3-phosphate + ADP + H(+) [RHEA:21644]
  Regulation: Inhibited by fructose 1,6-bisphosphate (FBP).
  Function: Key enzyme in the regulation of glycerol uptake and metabolism. Catalyzes the phosphorylation of glycerol to yield sn-glycerol 3-phosphate.
  Evidence for the pathway: by sequence model

Pathway: glycerol degradation via glycerol kinase pathway (polyol metabolism) in Mycobacteroides abscessus (strain ATCC 19977 / DSM 44196 / CCUG 20993 / CIP 104536 / JCM 13569 / NCTC 13031 / TMC 1543 / L948) (Mycobacterium abscessus).
